MS-proteomics provides insight into the host responses towards alginate microspheres
MS-proteomics provides insight into the host responses towards alginate microspheres. Abba E. Coron, et al. Mater Today Bio. 2022 Dec 15;17:100490. PMC9676213, F7

Proposed mechanisms of complement and coagulation responses on the alginate microspheres based on proteomic and CLSM analyses as well as functional data from human whole blood (hWB). The complement and coagulation systems are interconnected protein defence systems [], consisting of sequential activation of zymogens to active proteinases during inflammatory responses. The complement system is activated by three distinct pathways: classical, lectin and alternative, which have been thoroughly described elsewhere [,]. HiG and SA are significantly enriched with proteins of both the classical (e.g. C1q and APCS) and lectin pathways (MBL/collectins/ficolins), which may suggest an initial complement activation. However, low levels of C3 indicate a prompt attenuation of this potential complement response through initial regulators. SA is unique in the high abundance of adsorbed complement inhibitors (C1IN, CFH, CFI, C4BP, CPN, CLU, VTN). HiG is enriched with fewer inhibitors (C1IN, CFH, CFI, CLU) and to a lesser extent. HiG, and especially SA, exhibit low terminal complement activity (fluid-phase TCC; sTCC) in hWB, despite being enriched with proteins involved in TCC formation, which suggest inactivation of TCC or adsorption of non-assembled TCC-components. AP displays pronounced enrichment of CFP and C3, indicating complement initiation and propagation through the alternative pathway. Moreover, enrichment of prothrombin/thrombin (FII [a]) and plasminogen/plasmin (PLG) also present the additional possibility of a complement-independent activation of C3 and C5. AP is distinct in the absence or low levels of initial complement inhibitors. This is in accordance with a persisting complement response and subsequent terminal complement activity, shown for these microspheres by the high levels of adsorbed proteins involved in TCC formation and the significant TCC response in hWB. The coagulation system is activated through two mechanisms: the extrinsic (tissue factor) pathway (not discussed here) and the intrinsic (contact activation) pathway, which has been described elsewhere [,, , ]. All the microspheres activate coagulation to some extent, as seen by the functional hWB data. SA has an overall moderate coagulation reactivity but the highest coagulation (prothrombin fragment 1 ​+ ​2) response among the microspheres. Being highly enriched with proteins of the intrinsic pathway, such as FXII, suggests coagulation activation through the contact system. SA is also enriched with numerous coagulation inhibitors (AT3, HCF2, C1IN, PROC, ZPI), which likely diminishes this activation. HiG shares a similar coagulation profile to SA in types of enriched proteins, although at significantly lower abundances and with some variation in adsorbed inhibitors (i.e. PROC, TFPI). Distinctively, AP is enriched with all the contact system proteins, except for C1IN, which potentially allows for pro-inflammatory signalling by BK. Further enrichments include several coagulation inhibitors (AT3, HCF2, PROC, ZPI, TFPI). AP shows the highest enrichment of FII(a) yet distinctively lacks central proteins (FX, FV) of the intrinsic pathway. Hence, the observed coagulation reactivity in hWB indicates tissue factor-dependent initiation [], closely linked to complement activation.

Candidate Homo sapiens genes, from OCR of the figure and alias matching: APCS, MASP1, PLG, PROC, VTN, TFPI, CFB, CFH, CFD, CLU, CRP, C2, C4A, CFI
Candidate Mus musculus genes, from OCR of the figure and alias matching: Apcs, Masp1, pk, Plg, Proc, Vtn, Tfpi, C4bp, Cfb, Cfh, Cfd, Cfp, Clu, Crp, cla, Hk, Exi, ap, C3, C2, C4a, Cfi
